Organism: Mus musculus
Source: miRTarBase
Content: experimentally tested microRNA to target interactions; genes are those of the organism named

Weak evidence from HITS-CLIP聽, PMID 24038734 (1):
- Zswim1 (zinc finger SWIM-type containing 1)

microRNA: hsa-miR-363-5p
